Participants:
- tetradecanoyl-CoA [myristoyl-CoA(4−)]: CHEBI:57385; formula C35H58N7O17P3S, charge -4; SMILES CCCCCCCCCCCCCC(=O)SCCNC(=O)CCNC(=O)[C@H](O)C(C)(C)COP(=O)([O-])OP(=O)([O-])OC[C@H]1O[C@@H](n2cnc3c(N)ncnc32)[C@H](O)[C@@H]1OP(=O)([O-])[O-]
- FAD [FAD(3−)]: CHEBI:57692; formula C27H30N9O15P2, charge -3; SMILES Cc1cc2nc3c(=O)[n-]c(=O)nc-3n(C[C@H](O)[C@H](O)[C@H](O)COP(=O)([O-])OP(=O)([O-])OC[C@H]3O[C@@H](n4cnc5c(N)ncnc54)[C@H](O)[C@@H]3O)c2cc1C
- H(+) [hydron]: CHEBI:15378; formula H, charge 1; SMILES [H+]
- (2E)-tetradecenoyl-CoA [trans-tetradec-2-enoyl-CoA(4−)]: CHEBI:61405; formula C35H56N7O17P3S, charge -4; SMILES CCCCCCCCCCC/C=C/C(=O)SCCNC(=O)CCNC(=O)[C@H](O)C(C)(C)COP(=O)([O-])OP(=O)([O-])OC[C@H]1O[C@@H](n2cnc3c(N)ncnc32)[C@H](O)[C@@H]1OP(=O)([O-])[O-]
- FADH2 [FADH2(2−)]: CHEBI:58307; formula C27H33N9O15P2, charge -2; SMILES Cc1cc2c(cc1C)N(C[C@H](O)[C@H](O)[C@H](O)COP(=O)([O-])OP(=O)([O-])OC[C@H]1O[C@@H](n3cnc4c(N)ncnc43)[C@H](O)[C@@H]1O)c1[nH]c(=O)[nH]c(=O)c1N2
Reaction SMILES (left to right): CCCCCCCCCCCCCC(=O)SCCNC(=O)CCNC(=O)[C@H](O)C(C)(C)COP(=O)([O-])OP(=O)([O-])OC[C@H]1O[C@@H](N2C=NC3=C2N=CN=C3N)[C@H](O)[C@@H]1OP(=O)([O-])[O-].CC1=CC2=C(C=C1C)N(C[C@H](O)[C@H](O)[C@H](O)COP(=O)([O-])OP(=O)([O-])OC[C@H]1O[C@@H](N3C=NC4=C3N=CN=C4N)[C@H](O)[C@@H]1O)C1=NC(=O)[N-]C(=O)C1=N2.[H+]>>CCCCCCCCCCC/C=C/C(=O)SCCNC(=O)CCNC(=O)[C@H](O)C(C)(C)COP(=O)([O-])OP(=O)([O-])OC[C@H]1O[C@@H](N2C=NC3=C(N)N=CN=C32)[C@H](O)[C@@H]1OP(=O)([O-])[O-].CC1=CC2=C(C=C1C)N(C[C@H](O)[C@H](O)[C@H](O)COP(=O)([O-])OP(=O)([O-])OC[C@H]1O[C@@H](N3C=NC4=C3N=CN=C4N)[C@H](O)[C@@H]1O)C1=C(N2)C(=O)NC(=O)N1
Status: approved, chemically balanced.

These participants make up RHEA:28358: tetradecanoyl-CoA + FAD + H(+) = (2E)-tetradecenoyl-CoA + FADH2
Cross-references: Reactome R-HSA-77274.4; KEGG R03990
Specific form of: a 2,3-saturated acyl-CoA + FAD + H(+) = a (2E)-enoyl-CoA + FADH2 (RHEA:44700)
